igf3 (ZFIN:ZDB-GENE-080611-1)
GO-CAM causal activity model. Organism: Danio rerio.

Annotated activities:
- igf3 has insulin-like growth factor receptor binding [direct assay: PMID 19759899]
- igf3 acts causally upstream of or within sperm capacitation [mutant phenotype: PMID 28645700]
- igf3 acts causally upstream of or within oocyte maturation [direct assay: PMID 21084715]